A compound

Properties:
  Formula: C16H20O9
  Exact mass: 356.1107
  Mol weight: 356.32

Reactions:
  Secologanin <=> this compound (R08500)

Pathways:
  Monoterpenoid biosynthesis (map00902)
  Biosynthesis of alkaloids derived from terpenoid and polyketide (map01066)
  Biosynthesis of secondary metabolites (map01110)

Classification:
  Lipids > PR  Prenol lipids > PR01 Isoprenoids > PR0102 C10 isoprenoids (monoterpenes) > PR010207 Iridoid, 10-alkyliridoid and secoiridoid monoterpenoids
  Phytochemical compounds > Terpenoids > Monoterpenoids (C10) > Secoiridoids
  Dietary phytochemicals [br08012.html] > Other phytochemicals

The compound described above: Gentiopicrin
KEGG compound C09782
Also called: Gentiopicroside

Cross-references:
  CAS: 20831-76-9
  PubChem: 11970
  LIPIDMAPS: LMPR0102070009
  KNApSAcK: C00003082
  NIKKAJI: J40.726G
